Regulon: RirA regulon
Organism: Agrobacterium tumefaciens str. C58 (Cereon)
Source: RegPrecise 3
Regulator type: Transcription factor
Regulation mode: repressor
Size: 26 genes in 13 operons
Method: comparative genomics reconstruction; positions are relative to the first gene's start codon
Biological process: Iron homeostasis
Effector: Iron ion, (Fe2+)
Regulator family: Rrf2
Regulator locus tag: Atu0201
Regulog: RirA - Rhizobiales

Regulated operons:
- fhuA1. Site: CCTGATGTAAACACTCATC at -82 (score 4.1). Genes: fhuA1 (Atu0409): TonB-dependent siderophore receptor.
- PF10087-Atu2382. Sites: CATGAGGAAAATCATCACC at -118 (score 3.7); CTTTACTCCAAAACTCATC at -93 (score 4). Genes: PF10087 (Atu2383): hypothetical protein; Atu2382: hypothetical protein.
- sufS2-sufB-sufC-sufD-sufS-PF01883-sufA. Site: CTTGACGAACTGTGTCATC at -157 (score 4.3). Genes: sufS2 (Atu1825): Cysteine desulfurase (EC 2.8.1.7); sufB (Atu1824): ABC transporter involved in Fe-S cluster assembly, permease protein; sufC (Atu1823): ABC transporter involved in Fe-S cluster assembly, ATP-binding protein; sufD (Atu1822): ABC transporter involved in Fe-S cluster assembly, permease protein; sufS (Atu1821): Cysteine desulfurase (EC 2.8.1.7), SufS subfamily; PF01883 (Atu1820): PaaD-like protein (DUF59) involved in Fe-S cluster assembly; sufA (Atu1819): Iron binding protein SufA for iron-sulfur cluster assembly.
- irp6A-irp6A-irp6B-irp6C. Site: CTTGACTAGTACAGTCAGA at -62 (score 4.8). Genes: irp6A (Atu3391): iron ABC transporter, periplasmic protein; irp6A (Atu3390): iron ABC transporter, periplasmic protein; irp6B (Atu3389): iron ABC transporter, permease protein; irp6C (Atu3388): iron ABC transporter, ATP-binding protein.
- fecI-fecR. Site: CTTGATAATAATTGTCATG at -131 (score 5.2). Genes: fecI (Atu3387): RNA polymerase, sigma-24 subunit, ECF subfamily; fecR (Atu3386): Iron siderophore sensor kinase.
- shmR. Sites: CATGATTCAAAAAGTCATA at -164 (score 4.8); GTTGACAGTGATCGTCATG at -137 (score 4.6). Genes: shmR (Atu2287): Outer membrane heme receptor, TonB-dependent.
- fbpA-fbpB. Site: CTTGATTTGCGCCGTCATG at -66 (score 4.3). Genes: fbpA (Atu0407): Ferric iron ABC transporter, periplasmic protein; fbpB (Atu0408): Ferric iron ABC transporter, permease protein.
- fbpA. Site: CATGAACAAACAAGTCAAG at -31 (score 4.7). Genes: fbpA (Atu0202): Ferric iron ABC transporter, periplasmic protein.
- PF06904. Site: GAAGACATGACTGGTCAAG at -191 (score 3.9). Genes: PF06904 (Atu2288): extensin-like protein.
- cycF-cycG. Site: CTAGACTTCTGTTTTCACG at -149 (score 3.9). Genes: cycF (Atu0881): Cytochrome c-556; cycG (Atu0882): diheme cytochrome c-553.
- bfr. Site: CtTGACatTTActGTCcTG at -322 (score 4.5). Genes: bfr (Atu2771): bacterioferritin (Cytochrome B-1) (Cytochrome B-557).
- rirA. Site: CTTGACTTGTTTGTTCATG at -146 (score 4.7). Genes: rirA (Atu0201): Iron-responsive transcriptional repressor, Rrf2 family.
- hmuR. Site: GTTGAGTAATCCGGTCAAG at -56 (score 4.5). Genes: hmuR (Atu3385): TonB-dependent iron siderophore receptor protein.
